Biosynthetic pathway for Rhynchophylline and Isorhynchophylline in U
Genome-Wide Identification of Seven in Absentia E3 Ubiquitin Ligase Gene Family and Expression Profiles in Response to Different Hormones in Uncaria rhynchophylla. Jinxu Lan, et al. Int J Mol Sci. 2024 Jul;25(14). PMC11277444, F1

The biosynthetic pathway for Rhynchophylline and Isorhynchophylline in U. rhynchophylla. Solid arrows represent identified genes of this pathway, and dashed arrows represent presumed genes of the pathway. GES, geraniol synthase; G10H, geraniol 10-hydroxylase; 10-HGO, 10-hydroxy-geraniol oxidoreductase; IS, iridoid synthase; IO, iridoid oxidase; 7-DLGT, 7-deoxyloganetic acid glucosyltransferase; 7-DLH, 7-deoxyloganic acid hydroxylase; LAMT, loganic acid O-methyltransferase; SLS, secologanin synthetase; STR, strictosidine synthase; TSA, tryptophan synthase alpha; TSB, tryptophan synthase beta; TDC, tryptophan Decarboxylase
